Snrpe: innate immunity interactions
Curated in InnateDB. Organism: Mus musculus.

Eed interacts with Snrpe (physical association). coimmunoprecipitation, stem cell, embryo, PMID 24457600; affinity chromatography technology, PMID 24457600